Ortholog: N-acetyl-gamma-glutamyl-phosphate reductase / acetylglutamate kinase
KEGG ortholog K12659
Symbol: ARG56
EC: 1.2.1.38, 2.7.2.8

Reactions catalysed:
* ATP + N-Acetyl-L-glutamate <=> ADP + N-Acetyl-L-glutamate 5-phosphate (R02649)
* N-Acetyl-L-glutamate 5-semialdehyde + Orthophosphate + NADP+ <=> N-Acetyl-L-glutamate 5-phosphate + NADPH + H+ (R03443)

Pathways:
* Arginine biosynthesis (map00220)
* Metabolic pathways (map01100)
* Biosynthesis of secondary metabolites (map01110)
* 2-Oxocarboxylic acid metabolism (map01210)
* Biosynthesis of amino acids (map01230)

Modules:
* Ornithine biosynthesis, glutamate => ornithine (M00028)

Functional classification:
* Enzymes > 1. Oxidoreductases > 1.2  Acting on the aldehyde or oxo group of donors > 1.2.1  With NAD+ or NADP+ as acceptor > 1.2.1.38  N-acetyl-gamma-glutamyl-phosphate reductase
* Enzymes > 2. Transferases > 2.7  Transferring phosphorus-containing groups > 2.7.2  Phosphotransferases with a carboxy group as acceptor > 2.7.2.8  acetylglutamate kinase

Genes in model organisms:
* Saccharomyces cerevisiae (budding yeast): ARG56
* Schizosaccharomyces pombe (fission yeast): arg11

Cross-references:
* COG: COG0002 COG0548
* GO: 0003942 0003991

References:
* Boonchird C et al. Determination of amino acid sequences involved in the processing of the ARG5/ARG6 precursor in Saccharomyces cerevisiae. Eur J Biochem 199:325-35 (1991) PMID:1649049
